Ortholog: chitooligosaccharide deacetylase
KEGG ortholog K14659
Symbol: nodB
EC: 3.5.1.-

[Modules]
- Nodulation (M00664)
